# KLF5 (KLF transcription factor 5)

Organism: Homo sapiens
Source: HTRIdb
Content: experimentally verified transcription factor binding to human genes, grouped by technique and paper

Chromatin Immunoprecipitation, PMID 16595680 (1):
BIRC5
